Organisms with evidence: Bacillus subtilis subsp. subtilis str. 168, Escherichia coli str. K-12 substr. MG1655, Staphylococcus aureus, Bacillus spizizenii str. W23, Escherichia coli
Source: MetaCyc
The source copy stores no step order; order and directions below are inferred from shared metabolites.

Reactions in order:
1. UDP-N-acetyl-α-D-glucosamine + di-trans,octa-cis-undecaprenyl phosphate => N-acetyl-α-D-glucosaminyldiphospho-ditrans,octacis-undecaprenol + UMP (EC 2.7.8.33)
   enzyme: UDP-N-acetylglucosamine—undecaprenyl-phosphate N-acetylglucosaminephosphotransferase [Bacillus subtilis], encoded by tagO (BSU35530); inhibited by a tunicamycin; located in plasma membrane (sensu Gram-positive Bacteria)
   enzyme: UDP-N-acetylglucosamine—undecaprenyl-phosphate N-acetylglucosaminephosphotransferase [Escherichia coli], encoded by rfe (b3784); cofactors: Mg2+; activated by CHAPS; inhibited by a tunicamycin; located in inner membrane (sensu Gram-negative Bacteria), cell wall (sensu Gram-negative Bacteria)
   enzyme: UDP-N-acetylglucosamine—undecaprenyl-phosphate N-acetylglucosaminephosphotransferase [Staphylococcus aureus], encoded by tarO (X5EH87); inhibited by a tunicamycin
   enzyme: undecaprenyl-phosphate N-acetylglucosaminyl 1-phosphate transferase [Bacillus subtilis], encoded by tarO (Q3V4K4); inhibited by a tunicamycin
   enzyme: UDP-N-acetylglucosamine—undecaprenyl-phosphate N-acetylglucosaminephosphotransferase, gene not recorded
   enzyme: UDP-N-acetylglucosamine-undecaprenyl-phosphate N-acetylglucosaminephosphotransferase [Escherichia coli], encoded by wecA
2. GDP-6-deoxy-D-manno-heptose + N-acetyl-α-D-glucosaminyldiphospho-ditrans,octacis-undecaprenol => beta-6DManHep-(1->3)-alpha-D-GlcNAc-PP-undecaprenol + GDP + H+ (EC 2.4.1.-)
   enzyme: GDP-6DManHep:alpha-D-GlcNAc-PP-Und beta-(1,3)-6DManHep-transferase, gene not recorded
3. dTDP-D-β-fucofuranose + beta-6DManHep-(1->3)-alpha-D-GlcNAc-PP-undecaprenol => beta-D-Fucf-(1->3)-beta-6DManHep-(1->3)-alpha-D-GlcNAc-PP-undecaprenol + dTDP + H+ (EC 2.4.1.-)
   enzyme: dTDP-D-Fucf:beta-6DManHep-(1,3)-alpha-D-GlcNAc-PP-undecaprenol beta-(1,3)-fucofuranosyltransferase, gene not recorded
4. GDP-6-deoxy-D-manno-heptose + beta-D-Fucf-(1->3)-beta-6DManHep-(1->3)-alpha-D-GlcNAc-PP-undecaprenol => beta-6DManHep-(1->3)-beta-D-Fucf-(1->3)-beta-6DManHep-(1->3)-alpha-D-GlcNAc-PP-undecaprenol + GDP + H+ (EC 2.4.1.-)
   enzyme: GDP-6DManHep:beta-D-fucofuranoside beta-(1,3)-6DManHep-transferase, gene not recorded
5. dTDP-D-β-fucofuranose + beta-6DManHep-(1->3)-beta-D-Fucf-(1->3)-beta-6DManHep-(1->3)-alpha-D-GlcNAc-PP-undecaprenol => beta-D-Fucf-(1->3)-beta-6DManHep-(1->3)-beta-D-Fucf-(1->3)-beta-6DManHep-(1->3)-alpha-D-GlcNAc-PP-undecaprenol + dTDP + H+ (EC 2.4.1.-)
   enzyme: dTDP-D-Fucf:6-deoxy-beta-D-manno-heptoside beta-(1,3)-fucofuranosyltransferase, gene not recorded
6. dTDP-D-β-fucofuranose + [β-D-Fucf-(1→3)-β-6DManHep-(1→3)]n-α-D-GlcNAc-PP-undecaprenol => dTDP + alpha-D-Fucf-(1->3)-[beta-D-Fucf-(1->3)-beta-6DManHep-(1->3)]n-alpha-D-GlcNAc-PP-undecaprenol + H+ (EC 2.4.1.-)
   enzyme: GDP-beta-L-fucose:-(1,3)] alpha-(1,2)-fucosyltransferase, gene not recorded
7. S-adenosyl-L-methionine + alpha-D-Fucf-(1->3)-[beta-D-Fucf-(1->3)-beta-6DManHep-(1->3)]n-alpha-D-GlcNAc-PP-undecaprenol => S-adenosyl-L-homocysteine + Escherichia coli serotype O:52 O antigen + H+ (EC 2.1.1.-)
   enzyme: O:52 antigen terminal foucose methyltransferase, gene not recorded
8. Escherichia coli serotype O:52 O antigen + ATP [out] + H2O => Escherichia coli serotype O:52 O antigen [out] + ADP + phosphate + H+ (EC 7.5.2.-)
   enzyme: O:52-antigen ABC transporter, gene not recorded

Genes (4): tagO, rfe, tarO, wecA

The pathway described above is: Escherichia coli serotype O:52 O antigen biosynthesis

Identifier: PWY-8257
Pathway class: O-Antigen Biosynthesis
Expected taxonomic range: Enterobacteriaceae
